Pleiotropic effects of insulin to promote adipose storage
Obesity and insulin resistance. Barbara B. Kahn, et al. J Clin Invest. 2000 Aug 15;106(4):473-481. PMC380258, F1

Pleiotropic effects of insulin to promote adipose storage. Insulin stimulates differentiation of preadipocytes to adipocytes. In adipocytes, insulin promotes lipogenesis by stimulating the uptake of glucose and lipoprotein-derived fatty acids and by inducing ADD-1/SREBP-1c, which regulates genes promoting fatty acid synthesis and lipogenesis, not only in adipocytes but also in hepatocytes. Insulin may also regulate transcription through Forkhead transcription factors. Insulin diminishes triglyceride breakdown by inhibiting lipolysis. Many of these metabolic pathways are regulated by the PI3K signaling pathway.

Candidate Homo sapiens genes, from OCR of the figure and alias matching: MAPK12, PIK3R6, MAPK10, MAPK13, PIK3R5, PIK3R4, PIK3CA, AKT3, SLC2A4, LPL, MAPK1, SREBF1, PIK3CB, ADD1, PIK3R3, AKT1, MAPK9, AKT2, MAPK3, MAPK14, PIK3CG, MAPK11, MAPK8, PIK3CD
